A lipid-related gene of Homo sapiens (LIPID MAPS Proteome Database).

EC Number: 2.1.1.-
Biophysicochemical Properties: Kinetic parameters: KM=2.6 uM for AdoMet ; KM=3.3 uM for H4 ; Vmax=1.4 nmol/min/mg enzyme toward AdoMet ; Vmax=1.5 nmol/min/mg enzyme toward H4 ;
Catalytic Activity: S-adenosyl-L-methionine + arginine-[histone] = S-adenosyl-L-homocysteine + N(omega)-methyl-arginine-[histone].
Function: Arginine methyltransferase that methylates the guanidino nitrogens of arginyl residues in proteins such as STAT3, FBL, histone H4. Acts as a coactivator (with NCOA2) of the androgen receptor (AR)-mediated transactivation. Acts as a coactivator (with estrogen) of estrogen receptor (ER)-mediated transactivation. Enhances PGR, PPARG, RARA-mediated transactivation. May inhibit NF-kappa-B transcription and promote apoptosis. Represses E2F1 transcriptional activity (in a RB1- dependent manner). May be involved in growth regulation. {ECO
Similarity: Belongs to the class I-like SAM-binding methyltransferase superfamily. Protein arginine N- methyltransferase family.
Similarity: Contains 1 SAM-dependent MTase PRMT-type domain.
Similarity: Contains 1 SH3 domain. {ECO
Subcellular Location: Isoform 1: Cytoplasm. Nucleus. Note=Translocates from the cytoplasm to the nucleus, after hormone exposure. Excluded from nucleolus.
Subcellular Location: Isoform PRMT2Alpha: Nucleus. Note=Excluded from nucleolus.
Subcellular Location: Isoform PRMT2Beta: Cytoplasm. Nucleus. Nucleus, nucleolus.
Subcellular Location: Isoform PRMT2Gamma: Nucleus. Note=Excluded from nucleolus.
Subcellular Location: Isoform PRMT2L2: Cytoplasm . Nucleus . Note=Predominantly cytoplasmic.
Subunit: Self-associates. Interacts with RB1 and E2F1 (By similarity). Interacts with NCOA6 coactivator. Interacts (via SH3 domain) with PRMT8. Interacts with AR. Interacts with NFKBIA. Interacts with ESR1, ESR2, PGR, PPARG, RARA, RXRA and THRB. Interacts with HNRNPUL1. {ECO
Tissue Specificity: Widely expressed. Highly expressed in androgen target organs such as heart, prostate, skeletal muscle, ovary and spinal cord.
GO function: androgen receptor binding (IPI); estrogen receptor binding (IDA); histone-arginine N-methyltransferase activity (ISS); histone methyltransferase activity (IDA); peroxisome proliferator activated receptor binding (IPI); progesterone receptor binding (IPI); protein-arginine N-methyltransferase activity (ISS); protein-arginine omega-N asymmetric methyltransferase activity (IBA); protein homodimerization activity (IPI); retinoic acid receptor binding (IPI); signal transducer activity (TAS); thyroid hormone receptor binding (IPI); transcription coactivator activity (IDA)
GO process: developmental cell growth (ISS); histone arginine methylation (IBA); histone methylation (IDA); negative regulation of G1/S transition of mitotic cell cycle (ISS); negative regulation of NF-kappaB transcription factor activity (IDA); negative regulation of transcription, DNA-templated (IDA); peptidyl-arginine methylation, to asymmetrical-dimethyl arginine (IBA); positive regulation of apoptotic process (IGI); positive regulation of transcription, DNA-templated (IDA); protein methylation (TAS); regulation of androgen receptor signaling pathway (IDA); signal transduction (TAS)
GO component: cytoplasm (IDA); cytosol (IDA); nucleus (IDA)
Domains: Protein arginine N-methyltransferase; S-adenosyl-L-methionine-dependent methyltransferase; SH3_domain

Name of this entry: PRMT2, protein arginine methyltransferase 2 (Homo sapiens).